Regulator: ANKRD1 (ankyrin repeat domain 1)
Species: Homo sapiens
Database: CollecTRI2
Regulator class: transcription cofactor
Content: signed links from curated resources and from text mining of abstracts (ExTRI2); counts in brackets are statements of an increase or a decrease

Activated targets (13):
- BAX (BCL2 associated X, apoptosis regulator): ExTRI2; PMID 29179447
- BCL2 (BCL2 apoptosis regulator): ExTRI2 (2 up, 0 down); PMID 27713078, 24531715, 33155658
- BCL2L1 (BCL2 like 1): ExTRI2; PMID 24531715
- BGLAP (bone gamma-carboxyglutamate protein): ExTRI2; PMID 36958710
- COL1A1 (collagen type I alpha 1 chain): ExTRI2; PMID 36958710
- GATA4 (GATA binding protein 4): ExTRI2; PMID 34157504
- IFNB1 (interferon beta 1): ExTRI2; PMID 29371118
- IFNL1 (interferon lambda 1): ExTRI2; PMID 29371118
- MYH7 (myosin heavy chain 7): ExTRI2; PMID 25089522
- RUNX2 (RUNX family transcription factor 2): ExTRI2; PMID 36958710
- SPP1 (secreted phosphoprotein 1): ExTRI2; PMID 36958710
- TH (tyrosine hydroxylase): ExTRI2; PMID 26739108
- TP53 (tumor protein p53): ExTRI2 (4 up, 0 down); PMID 25511237, 29179447

Repressed targets (11):
- CDKN1A (cyclin dependent kinase inhibitor 1A): ExTRI2 (1 up, 1 down); PMID 29179447, 23811403
- MYOG (myogenin): ExTRI2; PMID 23811403
- MEF2D (myocyte enhancer factor 2D): ExTRI2; PMID 23811403
- MMP13 (matrix metallopeptidase 13): ExTRI2 (0 up, 6 down); PMID 24515436
- TNNI1 (troponin I1, slow skeletal type): ExTRI2; PMID 23811403
- FBXO32 (F-box protein 32): ExTRI2 (0 up, 2 down); PMID 23811403
- TNNI2 (troponin I2, fast skeletal type): ExTRI2; PMID 23811403
- AR (androgen receptor): ExTRI2; PMID 23811403
- NPPA (natriuretic peptide A): ExTRI2, TRRUST, SIGNOR (1 up, 5 down); PMID 18273862, 25089522
- HESX1 (HESX homeobox 1): ExTRI2 (1 up, 1 down); PMID 30659708
- DDIT3 (DNA damage inducible transcript 3): ExTRI2; PMID 24531715

Targets with no sign in the literature, given a positive sign by the database's default rules (6):
- AKT1 (AKT serine/threonine kinase 1): ExTRI2; PMID 35984130
- ANKRD2 (ankyrin repeat domain 2): ExTRI2; PMID 22016770
- CASP3 (caspase 3): ExTRI2; PMID 35984130
- CAV3 (caveolin 3): ExTRI2; PMID 36958710
- MAPK1 (mitogen-activated protein kinase 1): ExTRI2; PMID 35984130
- MDM2 (MDM2 proto-oncogene): ExTRI2; PMID 23811403
